Caption: Schematic of pathway from initial insult to the induction of the AP response. See Kilicarslan et al. () and Trautwein et al. () for reviews of AP proteins. AGP, α1-acid glycoprotein; AP, acute phase; CRP, C-reactive protein; IFN, interferon.
Paper: Impact of chronic and acute inflammation on extra- and intracellular iron homeostasis. A Catharine Ross. Am J Clin Nutr. 2017 Dec;106(Suppl 6):1581S-1587S. PMC5701715, F1
Pathway figure: Schematic of pathway from initial insult to the induction of the AP response
